Pathway figure: Absence of sodA Increases the Levels of Oxidation of Key Metabolic Determinants of Borrelia burgdorferi
Paper: Absence of sodA Increases the Levels of Oxidation of Key Metabolic Determinants of Borrelia burgdorferi . Maria D. Esteve-Gassent, et al. PLoS One. 2015;10(8):e0136707. PMC4556403, F3

Caption: A schematic representation of the glycolytic pathway based on the genome information from Frazer et al (1997). Numbers indicate the locus in B. burgdorferi encoding the enzyme catalyzing each of the steps of the pathway. Highlighted in bold and underlined are the enzymes with oxidative damage in the B. burgdorferi sodA mutant strain after treatment with the MV.
